H2AC4
Type: protein
Organism: Homo sapiens
Identifier: P04908
Protein name: Histone H2A type 1-B/E

Targets:
- H2AC4 is a component of CENP-A nucleosome (complex). PMID 23324462
- H2AC4 is a component of Nucleosome_H3.1 variant (complex). PMID 21812398
- H2AC4 is a component of Nucleosome_H3.1t variant (complex). PMID 20498094
- H2AC4 is a component of Nucleosome_H3.3 variant (complex). PMID 15776021